MNXR166620: reaction in the MetaNetX namespace

Reaction: a ubiquinone + D-alanine + H2O = a ubiquinol + pyruvate + NH4(+)
Not balanced or not checked.

The same reaction in each source database:
- Rhea 30091: a ubiquinone + D-alanine + H2O = a ubiquinol + pyruvate + NH4(+)
